TFPI2: pathway-derived functional interactions
Reactome functional interaction network. Organism: Homo sapiens.

TFPI2 is acted on by [expression control] EGR1, JUN, NFIC, NFKB1, POU2F1, SP1.